An enzyme class
Reactions measured:
- ATP + Glycine + gamma-L-Glutamyl-L-cysteine <-> ADP + Phosphate + Reduced glutathione
- ATP + Glycine + L-gamma-Glutamyl-L-alpha-aminobutyrate <-> ADP + Phosphate + gamma-L-Glutamyl-L-alpha-aminobutyryl-glycine
- ATP + Glycine + L-gamma-Glutamyl-L-alpha-aminobutyrate <-> ADP + Phosphate + Ophthalmic acid

EC 6.3.2.3, glutathione synthase (SABIO-RK enzyme)
Other names: gamma-L-glutamyl-L-cysteine:glycine ligase (ADP-forming); glutathione synthetase; GSH synthetase
Class: Ligases > Forming carbon-nitrogen bonds > Acid--amino-acid ligases (peptide synthases)